ZBTB8A: innate immunity interactions
Curated in InnateDB. Organism: Homo sapiens.

BYSL interacts with ZBTB8A (physical association). two hybrid, PMID 25416956